Slc30a3 (MGI:MGI:1345280)
Organism: Mus musculus
Type: Gene Ontology causal activity model

Annotated activities:
- Slc30a3 acts causally upstream of or within positive regulation of transport [genetic interaction: PMID 15860731]
Other statements:
- Slc30a3 (located in hippocampal mossy fiber (part of hippocampus stratum oriens)) [direct assay: PMID 30872163]
- Slc30a3 (located in synaptic vesicle membrane) [direct assay: PMID 15860731]